MNXR162563: R hydroxy phenyl acyl CoA thioesterase Phenyl C80

Reaction: 3 Hydroxy 8 phenyloctanoic acid + CoA = 3 Hydroxyphenyloctanoyl CoA + H2O
Not balanced or not checked.

The same reaction in each source database:
- BiGG RHACOAEP80 (R hydroxy phenyl acyl CoA thioesterase Phenyl C80): Coenzyme A + H+ + 3 Hydroxy 8 phenyloctanoic acid = H2O H2O + 3 Hydroxyphenyloctanoyl CoA
